PGR-TRERF1 complex
Homo sapiens, CORUM

TRERF1 (TReP-132) expression is required for the progesterone-induced increase of p21 and p27 expression and inhibition of G1/S T47D cell cycle progression. Formation of the PGR-TRERF1 complex is activated by progesterone but inhibited by mifepristone (RU486).

Synonyms: PGR(B isoform)-TRERF1 complex; PGR-TREP132 complex
Functions: nucleus; positive regulation of DNA-templated transcription; regulation of cell cycle; cellular response to progesterone stimulus
Drugs: Using quantitative RT-PCR experiments in T47D cells, it was shown that progesterone increases the activity of the PGR-TRERF1 complex (PMID: 17015480).
Cell line: T47D cells
Purification: coimmunoprecipitation; gst pull down; chromatin immunoprecipitation assay
Reference: PMID 17015480

Subunits (2):
- PGR (progesterone receptor): Progesterone receptor
- TRERF1 (transcriptional regulating factor 1): Transcriptional-regulating factor 1
